Relations of Homo sapiens H3C6 in Comparative Toxicogenomics Database, through Pathway Commons
Gene-to-gene relations here were derived automatically, often by joining two papers through a shared chemical. They need not mean that one gene acts on the other.

H3C6 has its expression controlled by BRCA1 [PMID 25522274]; NOG [PMID 27188386].
H3C6 is affected by (-)-demecolcine [PMID 23649840]; 17beta-estradiol [PMID 31614463]; 2-palmitoylglycerol [PMID 37199045]; Copper [PMID 20971185]; Lactic Acid [PMID 30851411]; N-methyl-4-phenylpyridinium [PMID 24810058]; S-(1,2-dichlorovinyl)-L-cysteine [PMID 35811015]; all-trans-retinoic acid [PMID 7501971, 17185360, 17428788, 17761849, 17851529, 22879880 and 3 more]; benzo[a]pyrene diol epoxide I [PMID 17944540]; bisphenol A [PMID 29275510, 34585602]; dimethyl sulfoxide [PMID 24834073]; dorsomorphin [PMID 27188386]; doxorubicin [PMID 29803840]; entinostat [PMID 27188386]; formaldehyde [PMID 23649840]; hydrogen peroxide [PMID 18951874]; methyl methanesulfonate [PMID 23649840]; methylisothiazolinone [PMID 31629900]; perfluorononanoic acid [PMID 32588087]; sodium arsenite [PMID 22714537, 34032870]; theophylline [PMID 18951874]; urethane [PMID 28818685]; valproic acid [PMID 23179753, 26272509, 27188386, 28001369, 29154799]; vorinostat [PMID 27188386].